Pathway figure: Possible mechanisms of BDNF/TrkB/HIF-1A involvement in maintaining brain glucose metabolism in P301S mice
Paper: α-Lipoic Acid Maintains Brain Glucose Metabolism via BDNF/TrkB/HIF-1α Signaling Pathway in P301S Mice. Yan-hui Zhang, et al. Front Aging Neurosci. 2020;12:262. PMC7471806, F7
Text mining of the figure suggests these Homo sapiens genes: SLC2A3, BDNF, SLC2A4, PPARGC1A, HMOX1, VEGFD, VEGFB, PGF, VEGFA, VEGFC, HIF1A

Caption: Schematic model of the possible mechanisms of BDNF/TrkB/HIF-1α involvement in maintaining brain glucose metabolism in P301S mice. Chronic LA treatment induces increased BDNF expression level in neurons and astrocytes in P301S mice brain, then BDNF binding to TrkB-FL induces the activation of TrkB-FL (autophosphorylation of tyrosine sites), BDNF and p-TrkB-FL complex translocate from the cellular membrane through forming endosomes. The complex upregulates HIF-1α protein level and contributes to HIF-1α nucleus translocation, inducing the downstream target genes expression, such as GLUT3, GLUT4, and HO-1, VEGF. The increased glucose transporters and vascular endothelium reinstate glucose metabolism in P301S mice. Also, LA administration upregulates PGC-1α expression and promotes the stabilization of HIF-1α protein level, couple with HIF-1α to induce the downstream target genes.
